Left side:
- gamma-L-glutamyl-L-glutamyl-[protein]: GENERIC:15517; reactive part gamma-L-glutamyl-L-glutamate residue (CHEBI:143622)
- H2O [water]: CHEBI:15377; formula H2O, charge 0; SMILES O
Right side:
- L-glutamyl-[protein]: GENERIC:10208; reactive part L-glutamate residue (CHEBI:29973)
- L-glutamate [L-glutamate(1−)]: CHEBI:29985; formula C5H8NO4, charge -1; SMILES [NH3+][C@@H](CCC(=O)[O-])C(=O)[O-]
Reaction SMILES (left to right): *N[C@@H](CCC(=O)N[C@@H](CCC(=O)[O-])C(=O)[O-])C(*)=O.[H]O[H]>>*N[C@@H](CCC(=O)[O-])C(*)=O.[NH3+][C@@H](CCC(=O)[O-])C(=O)[O-]
Status: approved, chemically balanced.

Enzymes curated in Swiss-Prot (7 proteins, 7 organisms):
- Mus musculus (Mouse): Agbl5, Cytosolic carboxypeptidase-like protein 5 (Q09M02; physiological direction left-to-right; experimental; PMID:20519502, PMID:21074048)
- Ailuropoda melanoleuca (Giant panda): AGBL5, Cytosolic carboxypeptidase-like protein 5 (D2GXM8; physiological direction left-to-right; by similarity)
- Bos taurus (Bovine): AGBL5, Cytosolic carboxypeptidase-like protein 5 (Q58CX9; physiological direction left-to-right; by similarity)
- Danio rerio (Zebrafish) (Brachydanio rerio): agbl5, Cytosolic carboxypeptidase-like protein 5 (Q68EI3; physiological direction left-to-right; by similarity)
- Homo sapiens (Human): AGBL5, Cytosolic carboxypeptidase-like protein 5 (Q8NDL9; physiological direction left-to-right; by similarity)
- Rattus norvegicus (Rat): Agbl5, Cytosolic carboxypeptidase-like protein 5 (B2GV17; physiological direction left-to-right; by similarity)
- Xenopus tropicalis (Western clawed frog) (Silurana tropicalis): agbl5, Cytosolic carboxypeptidase-like protein 5 (B0JZV4; physiological direction left-to-right; by similarity)

Literature: PMID:25103237, PMID:24022482

These participants make up RHEA:60152: gamma-L-glutamyl-L-glutamyl-[protein] + H2O = L-glutamyl-[protein] + L-glutamate
